Thiamine Metabolism in an organism that the file does not name
Subsystem of OptFlux repository model iSR432, a genome-scale metabolic model of an organism that the file does not name. It holds 2 reactions.

1. thiaminediphosphokinase (TMDPK), EC 2.7.6.2
   ATP C10H12N5O13P3 + Thiamin => AMP C10H12N5O7P + H+ + Thiamine diphosphate  (cytosol)

2. thiamine-phosphatediphosphorylase (TMPPP), EC 2.5.1.3
   2-Methyl-4-amino-5-hydroxymethylpyrimidine diphosphate + 4-Methyl-5-(2-phosphoethyl)-thiazole + H+ => Diphosphate + Thiamin monophosphate  (cytosol)